# C1QB
Organism: Homo sapiens
Modification: cleavage
Protein name: Complement C1q subcomponent subunit B

Substrates and sites (the sources may list a subunit or partner of the modifying enzyme):
- C2: Ser20 [SIGNOR; PMID 31331124]; Arg243 [SIGNOR; PMID 31331124]
- C4A: Arg679 [SIGNOR; PMID 9087411]; Arg756 [SIGNOR; PMID 9087411]; Gly1446 [SIGNOR; PMID 9087411]
- C4B+2: Arg679 [SIGNOR; PMID 9087411]; Arg756 [SIGNOR; PMID 9087411]; Gly1446 [SIGNOR; PMID 9087411]